Text mining of the figure suggests these Drosophila melanogaster genes: InR, RyR, TrpA1, tor, mTor, imd, S6k, foxo, Rel, ec, ee, eb

Caption: DR and DR mimetics improve gut epithelial function. In the fly gut, the epithelium consists of a monolayer of enterocytes (ECs) with interspersed enteroendocrine cells (EEs), and is basally located with intestinal stem cells (ISCs) and its daughter cells enteroblasts (EBs). The epithelial homeostasis of the gut is disrupted with aging, which causes dysplasia. Dietary restriction or its mimetics delay this process through various pathways including IIS signaling, TOR pathway, JNK, JAK/STAT pathway, IMD, and Ras/MAPK pathways. The communication of other organs with the intestine are also involved in the DR-mediated epithelial homeostasis and life extension effects. The secretion of Ilp5 from insulin-producing cells (IPCs) in the adult brain is inhibited by DR, which may signify a down-regulation of IIS, which then regulates TOR and FoxO indirectly. In addition, the fat body also mediates gut actions with aging by sharing lipid storage and metabolism with the intestine. Furthermore, DR reduces age-related intestinal flora growth rates, and down regulates JAK/STAT and IMD pathway, ultimately reducing ISC mis-differentiation and delaying functional degeneration of the intestine. Lines represent signaling pathways, arrows represent activation and blunt arrows represent inhibition.
Paper: Drosophila Gut—A Nexus Between Dietary Restriction and Lifespan. Ting Lian, et al. Int J Mol Sci. 2018 Dec;19(12):3810. PMC6320777, Figure 1
Pathway figure: DR and DR mimetics improve gut epithelial function
